MNXR114832: lithocholoyl-CoA:cholate CoA-transferase

Reaction: choloyl-CoA (MNXM1104082) + lithocholate (MNXM741060) = cholate (MNXM1371683) + lithocholoyl-CoA (MNXM729839)
Mass and charge balanced.
Compounds:
- choloyl-CoA (MNXM1104082; chebi:57373), C45H70N7O20P3S, charge -4, SMILES C[C@H](CCC(=O)SCCNC(=O)CCNC(=O)[C@H](O)C(C)(C)COP(=O)([O-])OP(=O)([O-])OC[C@H]1O[C@@H](N2C=NC3=C2N=CN=C3N)[C@H](O)[C@@H]1OP(=O)([O-])[O-])[C@H]1CC[C@H]2[C@@H]3[C@H](O)C[C@@H]4C[C@H](O)CC[C@]4(C)[C@H]3C[C@H](O)[C@]12C
- lithocholate (MNXM741060; chebi:29744), C24H39O3, charge -1, SMILES C[C@H](CCC(=O)[O-])[C@H]1CC[C@H]2[C@@H]3CC[C@@H]4C[C@H](O)CC[C@]4(C)[C@H]3CC[C@]12C
- cholate (MNXM1371683; chebi:29747), C24H39O5, charge -1, SMILES C[C@H](CCC(=O)[O-])[C@H]1CC[C@H]2[C@@H]3[C@H](O)C[C@@H]4C[C@H](O)CC[C@]4(C)[C@H]3C[C@H](O)[C@]12C
- lithocholoyl-CoA (MNXM729839; chebi:87438), C45H70N7O18P3S, charge -4, SMILES C[C@H](CCC(=O)SCCNC(=O)CCNC(=O)[C@H](O)C(C)(C)COP(=O)([O-])OP(=O)([O-])OC[C@H]1O[C@@H](N2C=NC3=C2N=CN=C3N)[C@H](O)[C@@H]1OP(=O)([O-])[O-])[C@H]1CC[C@H]2[C@@H]3CC[C@@H]4C[C@H](O)CC[C@]4(C)[C@H]3CC[C@]12C
EC numbers: 2.8.3.25 (bile acid CoA-transferase)

The same reaction in each source database:
- KEGG R11539 (lithocholoyl-CoA:cholate CoA-transferase): Lithocholoyl-CoA + Cholic acid <=> Lithocholic acid + Choloyl-CoA
- MetaCyc RXN-17406: lithocholoyl-CoA + cholate => lithocholate + choloyl-CoA
- Rhea 49432: lithocholoyl-CoA + cholate = choloyl-CoA + lithocholate
- ModelSEED rxn43864: Cholate + lithocholoyl-CoA = Choloyl-CoA + Lithocholate
